Identification and Functional Analysis of Individual-Specific Subpathways in Lung Adenocarcinoma
Identification and Functional Analysis of Individual-Specific Subpathways in Lung Adenocarcinoma. Jingya Fang, et al. Genes (Basel). 2022 Jul;13(7):1122. PMC9315518, F8

The Hippo signaling pathway in KEGG. Red borders represent genes mapped to the subpathway. Key subpathway region is shown in red ellipse.

Automatic matches of the figure's words to Homo sapiens gene names (unchecked): SMAD7, SMAD2, SMAD3, AMOT, APC, AFP, SOX2, ID2, NID1
